Canonical and modified models for meiotic crossover formation
Mechanistic insight into crossing over during mouse meiosis. Shaun E. Peterson, et al. Mol Cell. ;78(6):1252-1263.e3. PMC7454200, F7

(A) The canonical DSB repair model. A break on the D chromosome or the A chromosome () leads to resection, strand invasion, and second end capture. This intermediate may mature into a fully ligated double Holliday junction (dHJ), or may be acted on by resolvases with nicks still present (dashed pathway). Single-strand cleavage at the four (ligated dHJ) or two (unligated dHJ) filled arrowheads will yield crossover pattern #1, while cleavage at the four open arrowheads will yield crossover pattern #2. The downward arrows and vertical black lines indicate the DSB position. Below these products are schematic representations of crossovers with mixed tracts indicated by purple brackets and complex tracts indicated by green brackets. Below this is the pattern that would be expected in wild type after mismatch correction. (B) D-loop migration model to account for abundance of simple crossovers. Initial strand invasion from each end is shown separately, yielding different crossover products. After strand exchange, repair synthesis and strand unwinding causes co-directional D-loop migration, so that the D-loop ends up on one side of the break. Subsequent second-end capture by the D-loop creates a new heteroduplex tract, and resolution of the double-Holliday junction by configuration #1 will produce one simple crossover product and one with a heteroduplex DNA tract. With frequent breaks on the D chromosome at the A3 hotspot, this simple model can produce crossovers with the patterns we observe, namely, many simple crossovers, D-to-A crossovers with a mixed tract to the left of the hotspot, and A-to-D crossovers with a mixed tract to the right. (C) Alterations to the model presented in (B) that shift the simple crossover exchanges away from the hotspot center. (i) Strand exchange at an interstitial position of the DMC1/RAD51 nucleoprotein filament, followed by cleavage of the distal 3’ ssDNA end. Repair synthesis proceeds from the clipped end, causing the exchange in the simple crossover product to be shifted away from the hotspot center. (ii) The repair DNA polymerase can detect mismatches at the 3’ end of the invaded strand, which will ultimately cause the exchange to be modestly shifted away from the center in the resulting simple crossover. The crossover with heteroduplex DNA has an exchange point defined by the 3’ end of the non-invading broken strand, or, by the position/length of the D-loop prior to resolution.
